Disease: Peripheral T cell lymphoma
KEGG disease H01892
Category: Cancer

Peripheral T cell lymphomas (PTCLs) are a group of rare lymphomas originating from mature (i.e., post-thymic or "peripheral") T lymphocytes and NK cells. With regard to the current WHO classification, leukemic, cutaneous, nodal, and extranodal PTCL are distinguished. The most common subtypes worldwide are the nodal T cell lymphomas. In the nodal T cell lymphomas, the major subtypes are PTCL, not otherwise specified (PTCL-NOS), angioimmunoblastic T cell lymphoma (AITL), anaplastic lymphoma kinase (ALK)-positive anaplastic large cell lymphoma (ALCL) and ALK-negative ALCL. Novel approaches are gradually clarifying the molecular pathogenesis of PTCLs. ALK gene translocation and dual specificity phosphatase 22 (DUSP22) gene translocation are seen in ALK-positive ALCL and ALK-negative ALCL, respectively. Recently, gene mutations in epigenetic regulators, including Ten-Eleven Translocation 2 (TET2), DNA methyltransferase 3A (DNMT3A), and isocitrate dehydrogenase 1 /2 (IDH1/2), are discovered in hematologic malignancies. The mutation frequencies were especially high in AITL and PTCL-NOS.

[Genes]
NPM-ALK (translocation) (ALK receptor tyrosine kinase)
DUSP22-IRF4 (translocation) (dual specificity phosphatase 22)
TET2 (mutation) (tet methylcytosine dioxygenase 2)
DNMT3A (mutation) (DNA methyltransferase 3 alpha)
IDH1 (mutation) (isocitrate dehydrogenase (NADP(+)) 1)
IDH2 (mutation) (isocitrate dehydrogenase (NADP(+)) 2)

[Drugs]
Pralatrexate
Pemigatinib (FGFR1 rearrangement)
Brentuximab vedotin (CD30 expressing)
Romidepsin
Belinostat

[Parent group]
Non-Hodgkin lymphoma

[Subgroups]
Anaplastic large-cell lymphoma

[Classification]
Human diseases in ICD-11 classification > 02 Neoplasms > Neoplasms of haematopoietic or lymphoid tissues > Mature T-cell or NK-cell neoplasms > 2A90  Mature T-cell lymphoma, specified types, nodal or systemic

[Comment]
9702/3 Mature T-cell lymphoma, NOS
9705/3 Angioimmunoblastic T-cell lymphoma
9714/3 Anaplastic large cell lymphoma, T cell and Null cell type

[Cross-references]
ICD-11: 2A90
MeSH: D016411

[References]
Sandell RF et al. Genetic Landscape and Classification of Peripheral T Cell Lymphomas. Curr Oncol Rep 19:28 (2017) doi:10.1007/s11912-017-0582-9
Sakata-Yanagimoto M and Chiba S. Molecular Pathogenesis of Peripheral T Cell Lymphoma. Curr Hematol Malig Rep 10:429-37 (2015) doi:10.1007/s11899-015-0289-7
Reimer P. New developments in the treatment of peripheral T-cell lymphoma - role of Belinostat. Cancer Manag Res 7:145-51 (2015) doi:10.2147/CMAR.S85351
Sakata-Yanagimoto M. Multistep tumorigenesis in peripheral T cell lymphoma. Int J Hematol 102:523-7 (2015) doi:10.1007/s12185-015-1738-8
Feldman T et al. Treatment of Peripheral T-Cell Lymphoma in Community Settings. Clin Lymphoma Myeloma Leuk 17:354-361 (2017) PMID:28622960 [drug]
Zhang Y et al. Therapeutic options in peripheral T cell lymphoma. J Hematol Oncol 9:37 (2016) PMID:27071634 [drug]
Broccoli A and Zinzani PL. Peripheral T-cell lymphoma, not otherwise specified. Blood 129:1103-1112 (2017) PMID:28115372 [drug]
